Innate and adaptative immune systems
Nonspecific Orbital Inflammation (NSOI): Unraveling the Molecular Pathogenesis, Diagnostic Modalities, and Therapeutic Interventions. Kevin Y. Wu, et al. Int J Mol Sci. 2024 Feb;25(3). PMC10855920, F2

Schematic representation of the innate and adaptative immune systems. The innate immune system encompasses neutrophils, eosinophils, antigen-presenting cells (APCs), such as macrophages and dendritic cells (DCs), and natural killer (NK) cells. Activation of the innate immune system is achievable through the recognition of soluble pathogen-associated molecular pattern molecules (PAMPs) by pattern recognition receptors (PRRs), such as toll-like receptors (TLRs), on innate immune cells. TLR-ligand binding induces downstream signaling pathway activation, which ultimately leads to the production of proinflammatory cytokines. APCs constitute the bridge between the innate and adaptive immune systems. APCs activate T cells through the binding of CD40 with the CD40 ligand, major histocompatibility class (MHC) II binding with the T cell receptor, and cytokine-specific receptor stimulation. T cell differentiation is ultimately regulated by the nature of the given cytokine. The figure was partly generated using Servier Medical Art provided by Servier and licensed under a Creative Commons Attribution 3.0 Unported license

Possible Homo sapiens genes, matched automatically to the figure's text: TLR2, MYD88, TAB2, TAB3, TRAF6, IRF3, TRAF3, TLR3, CD4, IFNR, IL4R
